MNXR199702: reaction in the MetaNetX namespace

Reaction: NADP(+) + (5S,15S)-dihydroxy-(6E,8Z,11Z,13E)-eicosatetraenoate = NADPH + (6E,8Z,11Z,13E,15S)-15-hydroxy-5-oxoicosatetraenoic acid
Mass and charge balanced.
Compounds:
- NADP(+) (MNXM5; chebi:58349), C21H25N7O17P3, charge -3, SMILES NC(=O)C1=CC=C[N+]([C@@H]2O[C@H](COP(=O)([O-])OP(=O)([O-])OC[C@H]3O[C@@H](N4C=NC5=C4N=CN=C5N)[C@H](OP(=O)([O-])[O-])[C@@H]3O)[C@@H](O)[C@H]2O)=C1
- (5S,15S)-dihydroxy-(6E,8Z,11Z,13E)-eicosatetraenoate (MNXM735120; chebi:90813), C20H31O4, charge -1, SMILES CCCCC[C@H](O)/C=C/C=C\C/C=C\C=C\[C@@H](O)CCCC(=O)[O-]
- NADPH (MNXM738702; chebi:57783), C21H26N7O17P3, charge -4, SMILES NC(=O)C1=CN([C@@H]2O[C@H](COP(=O)([O-])OP(=O)([O-])OC[C@H]3O[C@@H](N4C=NC5=C4N=CN=C5N)[C@H](OP(=O)([O-])[O-])[C@@H]3O)[C@@H](O)[C@H]2O)C=CC1
- (6E,8Z,11Z,13E,15S)-15-hydroxy-5-oxoicosatetraenoic acid (MNXM745347; chebi:137746), C20H30O4, charge 0, SMILES CCCCC[C@H](O)/C=C/C=C\C/C=C\C=C\C(=O)CCCC(=O)O
EC numbers: 1.1.1.M76

The same reaction in each source database:
- MetaCyc RXN-22996: 5(S),15(S)-diHETE + NADP+ => 5-oxo-15(S)-HETE + NADPH + H+
